Pathway figure: Metabolism of SAM
Paper: Reciprocal Regulation of Metabolic Reprogramming and Epigenetic Modifications in Cancer. Xilan Yu, et al. Front Genet. 2018;9:394. PMC6156463, FIGURE 2
Candidate Homo sapiens genes, from OCR of the figure and alias matching: PRMT5, MTOR, MTAP

Caption: Metabolism of SAM. SAM is synthesized from methionine and ATP by methionine adenosyltransferase (MAT). In methylation reactions, SAM is sequentially converted to S-adenosylhomocysteine (SAH), homocysteine (Hcy) and methionine with 5-methyl-tetrahydrofolate (THF) or with betaine as the methyl donor. Serine-glycine metabolism provides one-carbon unit to the folate cycle. Serine biosynthesis is controlled by LKB-AMPK-mTOR pathway. In the methionine salvage pathway, SAM is converted to 5′-methylthioadenosine (MTA), which is salvaged back for SAM generation. MTA inhibits the activity of PRMT5. MAT, methionine adenosyltransferase; MTA, 5′-methylthioadenosine; THF, tetrafolate; LKB1, liver kinase B1; mTOR, mammalian target of rapamycin complex; SAH, S-adenosylhomocysteine; Hcy, homocysteine; MTAP, MTA phosphorylase; DMG, dimethylglycine; PRMT5, arginine methyltransferase 5.
